superpathway of L-lysine, L-threonine and L-methionine biosynthesis I

Source: MetaCyc pathway diagram

Identifier: P4-PWY

Processes:
1. glu + oxaloacetate <=> asp + 2-oxoglutarate
   catalysed by: aspartate aminotransferase 1; AspC (needs or is activated by PLP) (inhibited by (S)-4-amino-4,5-dihydro-2-thiophenecarboxylate, 2-methylaspartate, maleate); aspartate transaminase; aspartate transaminase [mitochondrion]; AspC; aspartate aminotransferase (needs or is activated by PLP) (inhibited by maleate, adipate, glutarate, succinate); aspartate aminotransferase; SerC; aspartate transaminase [multifunctional]; aspartate aminotransferase (needs or is activated by PLP) (inhibited by sodium tetrahydridoborate)
2. ATP + asp => L-aspartyl-4-phosphate + ADP
   catalysed by: ThrA (needs or is activated by L-homoserine) (inhibited by thr, lys); aspartate kinase (needs or is activated by Mg2+) (inhibited by thr); LysC; YclM (needs or is activated by thr) (inhibited by lys); LysC (inhibited by lys, leu, S-(2-aminoethyl)-L-cysteine); aspartokinase (aspartokinase β subunit, aspartokinase α subunit); aspartate kinase II (aspartate kinase II β subunit, aspartate kinase II α subunit) (needs or is activated by K+, ammonium) (inhibited by lys); AT3G02020; MetL
3. L-aspartyl-4-phosphate + H+ + NADPH <=> NADP+ + phosphate + L-aspartate-semialdehyde
   catalysed by: Asd; Asd (inhibited by formaldehyde); aspartate semialdehyde dehydrogenase; Asd (inhibited by K+, 5,5'-dithio-bis-2-nitrobenzoate, p-hydroxymercuribenzoate, borate, ammonium, Na+, N-ethylmaleimide, iodoacetate, L-2-amino-4-oxo-5-chloropentanoate, L-cystine, tris, glutathione)
4. H+ + NAD(P)H + L-aspartate-semialdehyde => L-homoserine + NAD(P)+
   catalysed by: ThrA (needs or is activated by K+, ATP) (inhibited by L-2-amino-4-oxo-5-chloropentanoate, thr); MetL
5. succinyl-CoA + L-homoserine => O-succinyl-L-homoserine + coenzyme A
   catalysed by: MetA (inhibited by SAM, iodoacetamide, diethylpyrocarbonate, met, α-methylmethionine)
6. cys + O-succinyl-L-homoserine => L-cystathionine + succinate + H+
   catalysed by: cystathionine γ-synthase; MetB
7. L-cystathionine => L-homocysteine + 2-aminoprop-2-enoate
   catalysed by: L-cystathione β-lyase / β L-selenocystathionase
8. 2-aminoprop-2-enoate => 2-iminopropanoate
9. 2-iminopropanoate + H2O => ammonium + pyruvate
   catalysed by: RidA
10. pyruvate + L-aspartate-semialdehyde => H2O + (2S,4S)-4-hydroxy-2,3,4,5-tetrahydrodipicolinate + H+
   catalysed by: 4-hydroxy-tetrahydrodipicolinate synthase [plastid] (inhibited by lys [plastid]); DapA; DapA (inhibited by 2-oxopimelate, dipicolinate, S-(2-aminoethyl)-L-cysteine, 3-bromopyruvate, hydroxypyruvate, lys, succinate semialdehyde)
11. (2S,4S)-4-hydroxy-2,3,4,5-tetrahydrodipicolinate + NAD(P)H + H+ => (S)-2,3,4,5-tetrahydrodipicolinate + NAD(P)+ + H2O
   catalysed by: DapB (needs or is activated by FMN) (inhibited by Cu2+, o-phenanthroline, Fe3+, dipicolinate, Cd2+); 4-hydroxy-tetrahydrodipicolinate reductase (inhibited by dipicolinate, NADP+); DapB
12. H2O + (S)-2,3,4,5-tetrahydrodipicolinate + succinyl-CoA => coenzyme A + N-succinyl-2-amino-6-ketopimelate
   catalysed by: DapD (inhibited by Co2+, Cu2+, Zn2+)
13. N-succinyl-2-amino-6-ketopimelate + glu <=> 2-oxoglutarate + N-succinyl-L,L-2,6-diaminopimelate
   catalysed by: DapC; ArgD (needs or is activated by PLP) (inhibited by 2-oxoglutarate, hydroxylamine); SerC
14. H2O + N-succinyl-L,L-2,6-diaminopimelate => succinate + L,L-diaminopimelate
   catalysed by: DapE (needs or is activated by Co2+, Zn2+) (inhibited by L,L-diaminopimelate, meso-diaminopimelate); DapE
15. L,L-diaminopimelate <=> meso-diaminopimelate
   catalysed by: DapF (inhibited by 4-methylene diaminopimelate, 2-(4-amino-4-carboxybutyl)aziridine-2-carboxylate, a lanthionine isomer, N-hydroxy DAP, (2R,3S,6S)-2,6-diamino-3-hydroxy-diaminopimelate, (2S,3R,6S)-3-fluoro-2,6-diaminopimelate, (2R,3S,6S)-3-fluoro-2,6-diaminopimelate, (2S,3R,6S)-2,6-diamino-3-hydroxydiaminopimelate, (2S,3S,6S)-3-fluoro-2,6-diaminopimelate, 3-chlorodiaminopimelate, (2R,3R,6S)-3-fluoro-2,6-diaminopimelate, N-amino DAP); diaminopimelate epimerase; DapF; diaminopimelate epimerase (needs or is activated by 2,3-dimercaptopropan-1-ol)
16. meso-diaminopimelate + H+ => CO2 + lys
   catalysed by: LysA (needs or is activated by 2,3-dimercaptopropan-1-ol, PLP) (inhibited by alpha-aminopimelate, lys, glu, 1,2-diaminopropanoate, L-cystine, penicillamine); diaminopimelate decarboxylase; LysA (needs or is activated by PLP) (inhibited by lys)
17. a 5-methyltetrahydrofolate + L-homocysteine => met + a tetrahydrofolate
   catalysed by: MetH (needs or is activated by methylcobalamin, Zn2+) (inhibited by tetrahydropteroyl mono-L-glutamate, met); MetH; MetE; methionine synthase
18. L-homocysteine + 5-methyltetrahydropteroyl tri-L-glutamate <=> tetrahydropteroyl tri-L-glutamate + met
   catalysed by: methionine synthase; MetE; homocysteine methyltransferase; MetE [extracellular region] (needs or is activated by Zn2+ [extracellular region]) (inhibited by tetrahydropteroyl-α-glutamylglutamate [extracellular region], 5-methyl-tetrahydropteroyl-α-glutamylglutamate [extracellular region], EDTA [extracellular region], pteroyl-γ-glutamyl-γ-glutamylglutamate [extracellular region]); MetE (inhibited by EDTA, phosphate)
19. L-homoserine + ATP => ADP + H+ + O-phospho-L-homoserine
   catalysed by: ThrB (needs or is activated by Mg2+, K+) (inhibited by lys, L-homoserine, cys, L-homocysteine, 2-aminobutanoate, thr, 2-chloro-L-alanine); Hsk [chloroplast]; ThrB (needs or is activated by Mg2+) (inhibited by thr)
20. H2O + O-phospho-L-homoserine => phosphate + thr
   catalysed by: ThrC; ThrC (needs or is activated by PLP) (inhibited by 4-phosphooxy-L-threonine)
